adriamycinol
Mus musculus, Comparative Toxicogenomics Database, MeSH C010013

Adriamycinol results in increased secretion of protein:
- Il1b, Il6, Tnf (PMID 37257577)

Interactions in context:
- [CBR3 protein results in increased metabolism of Doxorubicin] which results in increased chemical synthesis of adriamycinol (PMID 25446851)
- [GCLM gene mutant form results in increased metabolism of Doxorubicin] which results in increased abundance of adriamycinol (PMID 25446851)
